Reaction: 2 S-Adenosyl-L-methionine + dTDP-3-amino-3,6-dideoxy-D-glucose <-> 2 H+ + 2 S-Adenosyl-L-homocysteine + dTDP-D-mycaminose (SABIO-RK)
Pathways: Biosynthesis of nucleotide sugars; Biosynthesis of secondary metabolites; Metabolic pathways; Polyketide sugar unit biosynthesis
KEGG Reaction: R06439